Reaction: meso-2,3-butanediol:NAD+ oxidoreductase [(R)-acetoin forming]
KEGG reaction R10505

Equation
meso-2,3-Butanediol + NAD+ <=> (R)-Acetoin + NADH + H+

Compounds
* NAD+ (C00003, C21H28N7O14P2)
* NADH (C00004, C21H29N7O14P2)
* H+ (C00080, H)
* (R)-Acetoin (C00810, C4H8O2)
* meso-2,3-Butanediol (C20657, C4H10O2)

Substrate-product pairs
* NAD+ / NADH (RC00001)
* (R)-Acetoin / meso-2,3-Butanediol (RC00525)

Pathways
* Butanoate metabolism (map00650)
* Biosynthesis of secondary metabolites (map01110)

Enzymes
* (EC 1.1.1.-)

Orthologs
* meso-butanediol dehydrogenase / (S,S)-butanediol dehydrogenase / diacetyl reductase (butA, budC, K03366)
* meso-butanediol dehydrogenase / (S,S)-butanediol dehydrogenase / diacetyl reductase (budC, K18009)

Cross-references
* RHEA: 75426
